Type: protein
Organism: Homo sapiens

Targets:
[this protein] up-regulates GNA12 by binding. PMID 11313903
[this protein] up-regulates GNA13 by binding. PMID 11313903
[this protein] up-regulates the activity of GNA14 by binding. PMID 31160049
[this protein] up-regulates the activity of GNAI1 by binding. PMID 31160049
[this protein] up-regulates the activity of GNAI3 by binding. PMID 31160049
[this protein] up-regulates the activity of GNAL by binding. PMID 31160049
[this protein] up-regulates the activity of GNAO1 by binding. PMID 31160049
[this protein] up-regulates GNAQ by binding. PMID 8026589
[this protein] up-regulates the activity of GNAQ by binding. PMID 31160049
[this protein] up-regulates the activity of GNAS by binding. PMID 31160049
[this protein] up-regulates the activity of GNAZ by binding. PMID 31160049

Regulator: NMBR
Identifier: P28336
Protein name: Neuromedin-B receptor